OR5P3 (olfactory receptor, family 5, subfamily P, member 3)
Signalling relations curated in SPIKE. Organism: Homo sapiens.

- Member of: Olfactory receptors-F5 (family)